MIBiG BGC0000519: labyrinthopeptin A2, labyrinthopeptin A1, labyrinthopeptin A3

Organism: Actinomadura namibiensis (NCBI taxon 182080)
Biosynthetic class: ribosomal, RiPP (RiPP type Lanthipeptide)
Locus: FN178622.1. Evidence linking the locus to the compound: Enzymatic assays
Annotation: completeness complete, quality questionable.

Compounds
labyrinthopeptin A2: C85H110N20O24S4, 1922.6872 Da; bioactivity: antiviral
labyrinthopeptin A1: C92H119N23O25S4, 2073.7630 Da; bioactivity: antiviral
labyrinthopeptin A3: C96H124N24O28S4, 2188.7900 Da; bioactivity: antiviral

Genes, in cluster order
labKC (CAX48971.1; 862 aa, + strand): serine/threonine kinase. predicted role: biosynthetic; domains micKC, Pkinase, LANC_like
labA1 (CAX48972.1; 40 aa, + strand): labyrinthopeptin A1/A3 prepropeptide
labA2 (CAX48973.1; 38 aa, + strand): labyrinthopeptin A2 prepropeptide
labT1 (CAX48974.1; 566 aa, + strand): ABC-transporter. predicted role: transport
labT2 (CAX48975.1; 571 aa, + strand): ABC-transporter. predicted role: transport

References: PMID 20082397